Subunit: RFC4
Organism: Homo sapiens

Complexes listed under this subunit:
- HUS1, RAD17 x2, RFC4, RFC2, RFC5, RFC3, RAD9A [PDB; PDB:7z6h]
- RFC core complex: RFC4, RFC2, RFC5 [CORUM, Compleat; PMID 8692848]
- RFC2-5 subcomplex: RFC4, RFC2, RFC5, RFC3 [CORUM, Compleat; PMID 9488738]
- CHTF18-RFC2-5 complex: RFC4, RFC2, RFC5, RFC3, CHTF18 [CORUM, Compleat, PDB; PMID 12171929, 12930902; PDB:8unj]
- 9-1-1-RAD17-RFC complex: RAD1, HUS1, RAD17, RFC4, RFC2, RFC5, RFC3, RAD9A [CORUM, Compleat; PMID 12578958, 11572977]
- CTF18-cohesion-RFC-POLH complex: CHTF8, RFC4, RFC2, RFC5, RFC3, CHTF18, DSCC1, POLH [CORUM, Compleat; PMID 17545166]
- DNA replication factor C complex (Ctf18p/Ctf8p/dcc1p): RFC4, RFC2, RFC5, RFC3, CHTF18, DSCC1 [Compleat; PMID 11389843]
- DNA replication factor C complex (Elg1p): RFC4, RFC2, RFC5, RFC3, ATAD5 [Compleat, ComplexPortal; PMID 38871854, 12912927, 14755292, 31160570]
- RAD17-RFC complex: RAD17, RFC4, RFC2, RFC5, RFC3 [CORUM, Compleat, ComplexPortal; PMID 12604797, 11572977, 11907025, 35819203, 14755292, 14624239, 15952889]
- CTF18-cohesion-RFC complex: CHTF8, RFC4, RFC2, RFC5, RFC3, CHTF18, DSCC1 [CORUM, Compleat, ComplexPortal; PMID 28199690, 12930902, 38669181, 14755292, 31160570, 14760721; PDB:8UNJ]